Schematic graph of the neuroprotective role of scaffold protein CAL via regulation of mGluR5
PDZ Scaffold Protein CAL Couples with Metabotropic Glutamate Receptor 5 to Protect Against Cell Apoptosis and Is a Potential Target in the Treatment of Parkinson’s Disease. Wen Yuan Luo, et al. Neurotherapeutics. 2019 Jul;16(3):761-783. PMC6694344, F10

Schematic graph of the neuroprotective role of scaffold protein CAL via regulation of mGluR5. The association of CAL with mGluR5 controlled rotenone-induced receptor overactivation by decreasing the level of glutamate and u-regulating the protein level of mGluR5 through ubiquitination-proteasome-mediated mGluR5 degradation, and further mediation of the related signaling pathway to exert neuroprotection against cell apoptosis
